N-Sulfo-D-glucosamine (cpd00789) in ModelSEED biochemistry

formula C6H12NO8S, charge -1, mass 258.0; SMILES O=S(=O)([O-])N[C@H]1C(O)O[C@H](CO)[C@@H](O)[C@@H]1O; InChIKey PRDZVHCOEWJPOB-IVMDWMLBSA-M

Synonyms: 2-deoxy-2-(sulfonatoamino)-D-glucopyranose; N-[(3R,4R,5S,6R)-2,4,5-trihydroxy-6-(hydroxymethyl)oxan-3-yl]sulfamate; N-sulfo-D-glucosamine anion

KEGG C01075; ChEBI 57868

Formed in:
- H2O + N2,6-Disulfo-D-glucosamine => Sulfate + H+ + N-Sulfo-D-glucosamine (rxn02301, EC 3.1.6.11)
- H2O + N(2),6-disulfo-D-glucosamine => Sulfate + H+ + N-Sulfo-D-glucosamine (rxn48991)
Consumed in:
- H2O + N-Sulfo-D-glucosamine => Sulfate + GLUM (rxn01441, EC 3.10.1.1)
- H2O + N-Sulfo-D-glucosamine => Sulfate + beta-D-Glucosamine (rxn15286, EC 3.10.1.1)